Acetophenazine maleate (USAN)
KEGG drug D00788
Also called: Tindal (TN)

[Properties]
Formula: C23H29N3O2S. (C4H4O4)2
Exact mass: 643.2200
Mol weight: 643.71

[Efficacy]
Antipsychotic

[Targets]
DRD2
DRD1

[Pathways of the targets]
Neuroactive ligand-receptor interaction (hsa04080)
Dopaminergic synapse (hsa04728)

[Class]
Neuropsychiatric agent
DG03200  Antipsychotic agent
DG01905  Phenothiazine antipsychotics

[Classification]
Anatomical Therapeutic Chemical (ATC) classification > N NERVOUS SYSTEM > N05 PSYCHOLEPTICS > N05A ANTIPSYCHOTICS > N05AB Phenothiazines with piperazine structure > N05AB07 Acetophenazine
Drug groups > Neuropsychiatric agent > DG03200  Antipsychotic agent > DG01905  Phenothiazine antipsychotics > DG00878  Acetophenazine
Target-based classification of drugs > G Protein-coupled receptors > Rhodopsin family > Dopamine > DRD1
Target-based classification of drugs > G Protein-coupled receptors > Rhodopsin family > Dopamine > DRD2

[Comment]
Phenothiazine derivative
ATC code: N05AB07
Chemical structure group: DG00878

[Cross-references]
CAS: 5714-00-1
PubChem: 7847853
ChEBI: 2402
LigandBox: D00788
J-GLOBAL: J349.759C
